An enzyme

Name of this enzyme: Transferred to 1.5.1.20
EC 1.1.1.171
Class: Oxidoreductases > Acting on the CH-OH group of donors > With NAD+ or NADP+ as acceptor

[Comment]
  Transferred entry: methylenetetrahydrofolate reductase (NADPH). Now EC 1.5.1.20, methylenetetrahydrofolate reductase [NAD(P)H]

[History]
  EC 1.1.1.171 created 1978, deleted 1984
